Pathway: adenosylcobalamin biosynthesis
Organism: Escherichia coli O8 (strain IAI1)

Class: Cofactor biosynthesis

Sub-pathway: adenosylcobalamin from cob(II)yrinate a,c-diamide
Step 7 of 7: Adenosylcobinamide-GDP ribazoletransferase, gene cobS (ECIAI1_2073), UniProt B7M3C8, EC 2.7.8.26
  alpha-ribazole + adenosylcob(III)inamide-GDP = adenosylcob(III)alamin + GMP + H(+) [RHEA:16049]
  alpha-ribazole 5'-phosphate + adenosylcob(III)inamide-GDP = adenosylcob(III)alamin 5'-phosphate + GMP + H(+) [RHEA:23560]
  Cofactors: Mg(2+)
  Location: Cell inner membrane; Multi-pass membrane protein
  Evidence for the pathway: by sequence model

Sub-pathway: precorrin-2 from uroporphyrinogen III
Step 1 of 1: Siroheme synthase, gene cysG (ECIAI1_3507), UniProt B7M1S1, EC 2.1.1.107, 1.3.1.76, 4.99.1.4
  uroporphyrinogen III + 2 S-adenosyl-L-methionine = precorrin-2 + 2 S-adenosyl-L-homocysteine + H(+) [RHEA:32459]
  precorrin-2 + NAD(+) = sirohydrochlorin + NADH + 2 H(+) [RHEA:15613]
  siroheme + 2 H(+) = sirohydrochlorin + Fe(2+) [RHEA:24360]
  Evidence for the pathway: by sequence model

Sub-pathway: sirohydrochlorin from precorrin-2
Step 1 of 1: Siroheme synthase, gene cysG (ECIAI1_3507), UniProt B7M1S1, EC 2.1.1.107, 1.3.1.76, 4.99.1.4
  uroporphyrinogen III + 2 S-adenosyl-L-methionine = precorrin-2 + 2 S-adenosyl-L-homocysteine + H(+) [RHEA:32459]
  precorrin-2 + NAD(+) = sirohydrochlorin + NADH + 2 H(+) [RHEA:15613]
  siroheme + 2 H(+) = sirohydrochlorin + Fe(2+) [RHEA:24360]
  Function: Multifunctional enzyme that catalyzes the SAM-dependent methylations of uroporphyrinogen III at position C-2 and C-7 to form precorrin-2 via precorrin-1. Then it catalyzes the NAD-dependent ring dehydrogenation of precorrin-2 to yield sirohydrochlorin. Finally, it catalyzes the ferrochelation of sirohydrochlorin to yield siroheme.
  Evidence for the pathway: by sequence model
